Transcriptomic and Metabolomic Analyses Provide Insights Into an Aberrant Tissue of Tea Plant (Camellia sinensis)
Transcriptomic and Metabolomic Analyses Provide Insights Into an Aberrant Tissue of Tea Plant (Camellia sinensis). Ding-Ding Liu, et al. Front Plant Sci. 2021;12:730651. PMC8474014, F8

Profile of DEGs involved in photosynthesis and terrapyrrole synthesis pathway. (A) DEGs involved in light reaction of photosynthesis. (B) DEGs involved in Calvin cycle and photorespiration. (C) DEGs involved in Tetrapyrrole synthesis pathway. DEGs were mapped to the photosynthesis diagram according to Log2 fold change (SB/DB). Up-regulated DEGs or down-regulated DEGs were shown in red or green, respectively. Detailed annotation information of DEGs was shown in .

Candidate Homo sapiens genes, from OCR of the figure and alias matching: FH, BORA, INS
